lhx4 (ZFIN:ZDB-GENE-060728-1)
GO-CAM causal activity model. Organism: Danio rerio.

Annotated activities:
- lhx4 acts causally upstream of or within ventral spinal cord interneuron specification [genetic interaction: PMID 25231761]